MNXR119529: reaction in the MetaNetX namespace

Reaction: a 28S rRNA containing an apurinic site (MNXM148710) + adenine (MNXM168) = adenine4324 in 28S rRNA (MNXM148860) + H2O (WATER)
Mass and charge balanced.
Compounds:
- a 28S rRNA containing an apurinic site (MNXM148710; metacycM:28S-rRNA-containing-aPurinic-Sites), C5H8O11P2*2, charge -2, SMILES [*]OP(=O)([O-])OC[C@H]1O[C@@H](O)[C@H](O)[C@@H]1OP(=O)([O-])O[*]
- adenine (MNXM168; chebi:16708), C5H5N5, charge 0, SMILES NC1=C2N=CNC2=NC=N1
- adenine4324 in 28S rRNA (MNXM148860; metacycM:28S-rRNA-adenine-4324), C10H11N5O10P2*2, charge -2, SMILES [*]OP(=O)([O-])OC[C@H]1O[C@@H](N2C=NC3=C(N)N=CN=C32)[C@H](O)[C@@H]1OP(=O)([O-])O[*]
- H2O (WATER; mnx:WATER), H2O, charge 0, SMILES [H]O[H]
EC numbers: 3.2.2

The same reaction in each source database:
- MetaCyc RXN-15660: adenine4324 in 28S rRNA + H2O => a 28S rRNA containing an apurinic site + adenine
